# PR:O43683

Organism: Homo sapiens
Source: iPTMnet

Substrates (phosphorylation sites) (3):
- CDC20 (cell division cycle 20): S153 (PRO); S161 (PRO); S41 (PRO); S72 (PRO); S92 (PRO); T157 (PRO); PMID 15525512
- H2AC11 (H2A clustered histone 11): T121 (PRO); PMID 11756469, 14667408, 19965387
- BUB3 (BUB3 mitotic checkpoint protein): S18 (PRO); PMID 20057499
